Caption: A complex containing PCNA (blue), Rev1 (green), pol η (orange), and DNA (white) organized as a PCNA tool belt is shown. Initially, neither non-classical polymerase in this complex is engaged with the DNA substrate. Either pol η engages the DNA substrate (upper pathway) or Rev1 engages the DNA substrate (lower pathway). Once the polymerases have engaged the DNA substrate, they may incorporate one or more nucleotides. The kinetic constants are defined in the text.
Paper: Eukaryotic translesion synthesis: choosing the right tool for the job. Kyle T. Powers, et al. DNA Repair (Amst). 2018 Nov;71:127-134. PMC6340752, F3
Pathway figure: The kinetic selection model
